MNXR183198: phoenicoxanthin,NADH:oxygen 3'-oxidoreductase

Reaction: NADH (MNXM10) + H(+) (MNXM1) + Phoenicoxanthin (MNXM3530) + O2 (MNXM735438) = all-trans-(3S,3'S)-astaxanthin (MNXM4475) + NAD(+) (MNXM8) + H2O (WATER)
Mass and charge balanced.
Compounds:
- NADH (MNXM10; chebi:57945), C21H27N7O14P2, charge -2, SMILES NC(=O)C1=CN([C@@H]2O[C@H](COP(=O)([O-])OP(=O)([O-])OC[C@H]3O[C@@H](N4C=NC5=C4N=CN=C5N)[C@H](O)[C@@H]3O)[C@@H](O)[C@H]2O)C=CC1
- H(+) (MNXM1; mnx:PROTON), H, charge 1, SMILES [H+]
- Phoenicoxanthin (MNXM3530; chebi:80216), C40H52O3, charge 0, SMILES CC1=C(/C=C/C(C)=C/C=C/C(C)=C/C=C/C=C(C)/C=C/C=C(C)/C=C/C2=C(C)C(=O)[C@@H](O)CC2(C)C)C(C)(C)CCC1=O
- O2 (MNXM735438; chebi:15379), O2, charge 0, SMILES O=O
- all-trans-(3S,3'S)-astaxanthin (MNXM4475; chebi:40968), C40H52O4, charge 0, SMILES CC1=C(/C=C/C(C)=C/C=C/C(C)=C/C=C/C=C(C)/C=C/C=C(C)/C=C/C2=C(C)C(=O)[C@@H](O)CC2(C)C)C(C)(C)C[C@H](O)C1=O
- NAD(+) (MNXM8; chebi:57540), C21H26N7O14P2, charge -1, SMILES NC(=O)C1=CC=C[N+]([C@@H]2O[C@H](COP(=O)([O-])OP(=O)([O-])OC[C@H]3O[C@@H](N4C=NC5=C4N=CN=C5N)[C@H](O)[C@@H]3O)[C@@H](O)[C@H]2O)=C1
- H2O (WATER; mnx:WATER), H2O, charge 0, SMILES [H]O[H]

The same reaction in each source database:
- ModelSEED rxn39824 (phoenicoxanthin,NADH:oxygen 3'-oxidoreductase): NADH + O2 + H+ + Adonirubin = H2O + NAD + Astaxanthin
